Reaction: UDPglucose + Ferulate <-> UDP + Feruloyl-4-O-glucoside (SABIO-RK)
MetaNetX Reaction: MNXR172327

Arabidopsis thaliana: hydroxycinnamate 4-beta-glucosyltransferase (EC 2.4.1.126).
  UDPglucose + Ferulate => UDP + Feruloyl-4-O-glucoside; rate law Michaelis-Menten; recombinant; pH 7, 20 °C; concentration(unknown compound) 0.001 mg/ml, Km(Ferulate) 0.00045 M, Vmax 1.402e-05 katal g^-1, concentration(UDPglucose) 0.01 M, concentration(Ferulate) 0 to 0.001 M
Also curated for: Arabidopsis thaliana EC 2.4.1.126 hydroxycinnamate 4-beta-glucosyltransferase (PMID 11042211).